A compound

Properties:
Formula: C39H32O15
Exact mass: 740.1741
Mol weight: 740.66

Classification:
Lipids > PK  Polyketides > PK12 Flavonoids > PK1203 Proanthocyanidins
Phytochemical compounds > Flavonoids > Complex flavonoids > Proanthocyanidins

This compound is Kandelin A-1.
KEGG compound C10233
Also called: Cinchonain-1a-(4beta->8)-catechin

Cross-references:
CAS: 88903-77-9
PubChem: 12419
LIPIDMAPS: LMPK12030013
KNApSAcK: C00002929
NIKKAJI: J2.701.462C
